Causal activity model. Organism: Homo sapiens.

1. G protein-coupled receptor activity, enabled by ADGRD1 [direct assay: PMID 39884271]
   input: GNAS [PMID 39884271]
   occurs in: plasma membrane (part of muscle cell) [PMID 25533341]
   part of: regulation of skeletal muscle contraction (part of adenylate cyclase-activating G protein-coupled receptor signaling pathway) [PMID 39884271]
   small-molecule activator (+): 17beta-hydroxy-5alpha-androstan-3-one
   directly positively regulates (+) step 2 (GNAS G protein activity) [direct assay: PMID 37963465]

2. G protein activity, enabled by GNAS [direct assay: PMID 17110384]
   occurs in: cytoplasmic side of plasma membrane [PMID 12135370]
   part of: regulation of skeletal muscle contraction (part of adenylate cyclase-activating G protein-coupled receptor signaling pathway) [PMID 39884271]
   directly positively regulates (+) step 3 (ADCY6 adenylate cyclase activity) [direct assay: PMID 17110384]

3. adenylate cyclase activity, enabled by ADCY6 [direct assay: PMID 17916776, PMID 23842570]
   output: 3',5'-cyclic AMP [PMID 17916776, PMID 23842570]
   part of: adenylate cyclase-activating G protein-coupled receptor signaling pathway [PMID 17110384]

Gene products: ADCY6, ADGRD1, GNAS

Model: ADGRD1-mediated signaling G-alpha-s ("stimulatory", activating adenylate cyclase) following activation by 5alpha-dihydrotestosterone (Human).